Reaction: 1,4-dihydroxy-6,7,8-trimethoxy-2-methylanthraquinone (MNXM32357) = robustaquinone A (MNXM81038)
Not balanced or not checked.
Compounds:
- 1,4-dihydroxy-6,7,8-trimethoxy-2-methylanthraquinone (MNXM32357; metacycM:CPD-9632), C18H16O7, charge 0, SMILES COC1=CC2=C(C(=O)C3=C(C2=O)C(O)=CC(C)=C3O)C(OC)=C1OC
- robustaquinone A (MNXM81038; chebi:192449), C17H13O7, charge -1, SMILES COC1=CC2=C(C(=O)C3=C(C2=O)C(O)=CC(C)=C3[O-])C(OC)=C1O

The same reaction in each source database:
- ModelSEED: 1,4,7-trihydroxy-6,8-dimethoxy-2methylanthraquinone = 1,4-dihydroxy-6,7,8-trimethoxy-2-methylanthraquinone

Names: RXN-9118.c

Source identifiers: ModelSEED rxn28436
MetaNetX MNXR178300
